noscapine synthase
EC 1.1.1.415
Class: Oxidoreductases > Acting on the CH-OH group of donors > With NAD+ or NADP+ as acceptor
Systematic name: narcotine hemiacetal:NAD+ 1-oxidoreductase
Also called: NOS (gene name)

## Reaction
* narcotine hemiacetal + NAD+ = noscapine + NADH + H+

## Reactions in KEGG
* Narcotoline hemiacetal + NAD+ <=> Narcotoline + NADH + H+ (R11696)
* Narcotine hemiacetal + NAD+ <=> alpha-Narcotine + NADH + H+ (R10020)

## Substrates
* narcotine hemiacetal; NAD+

## Products
* noscapine; NADH; H+

## Pathways
* Isoquinoline alkaloid biosynthesis (map00950)
* Metabolic pathways (map01100)
* Biosynthesis of secondary metabolites (map01110)

## Comment
* The enzyme, characterized from the plant Papaver somniferum (opium poppy), catalyses the last step in the biosynthesis of the isoquinoline alkaloid noscapine.

## Orthologs
* noscapine synthase (SDR1, NOS, K22098)

## History
* EC 1.1.1.415 created 2018

## References
* Chen X and Facchini PJ. Short-chain dehydrogenase/reductase catalyzing the final step of noscapine biosynthesis is localized to laticifers in opium poppy. Plant J 77:173-84 (2014) PMID:24708518
* Li Y et al. Complete biosynthesis of noscapine and halogenated alkaloids in yeast. Proc Natl Acad Sci U S A 115:E3922-E3931 (2018) PMID:29610307
